Automatic matches of the figure's words to Homo sapiens gene names (unchecked): ITGB4, SHH, GLI2, BMP4

Caption: ERα-ΔNp63-integrinβ4 axis promotes cell viability and motility through the activation of phosphorylated AKT (S473) and crosstalk with several documented stemness-related signaling pathways (gray).
Paper: Estrogen Enhances the Cell Viability and Motility of Breast Cancer Cells through the ERα-ΔNp63-Integrin β4 Signaling Pathway. Jar-Yi Ho, et al. PLoS One. 2016;11(2):e0148301. PMC4742232, F6
Pathway figure: Estrogen Enhances the Cell Viability and Motility of Breast Cancer Cells through the ERAlpha-ΔNp63-Integrin B4 Signaling Pathway
